limonene hydroxylase
KEGG ortholog K14732
EC: 1.14.14.51, 1.14.14.52, 1.1.1.243, 1.1.1.144

[Reactions catalysed]
* (S)-Limonene + Oxygen + [Reduced NADPH---hemoprotein reductase] <=> (-)-trans-Carveol + [Oxidized NADPH---hemoprotein reductase] + H2O (R02468)
* (S)-Limonene + [Reduced NADPH---hemoprotein reductase] + Oxygen <=> (-)-Perillyl alcohol + [Oxidized NADPH---hemoprotein reductase] + H2O (R02470)
* (-)-trans-Carveol + NADP+ <=> (-)-Carvone + NADPH + H+ (R03114)
* (-)-Perillyl alcohol + NAD+ <=> Perillyl aldehyde + NADH + H+ (R03945)

[Pathways]
* Limonene and pinene degradation (map00903)
* Microbial metabolism in diverse environments (map01120)

[Functional classification]
* Enzymes > 1. Oxidoreductases > 1.1  Acting on the CH-OH group of donors > 1.1.1  With NAD+ or NADP+ as acceptor > 1.1.1.144  perillyl-alcohol dehydrogenase
* Enzymes > 1. Oxidoreductases > 1.1  Acting on the CH-OH group of donors > 1.1.1  With NAD+ or NADP+ as acceptor > 1.1.1.243  carveol dehydrogenase
* Enzymes > 1. Oxidoreductases > 1.14  Acting on paired donors, with incorporation or reduction of molecular oxygen > 1.14.14  With reduced flavin or flavoprotein as one donor, and incorporation of one atom of oxygen into the other donor > 1.14.14.51  (S)-limonene 6-monooxygenase
* Enzymes > 1. Oxidoreductases > 1.14  Acting on paired donors, with incorporation or reduction of molecular oxygen > 1.14.14  With reduced flavin or flavoprotein as one donor, and incorporation of one atom of oxygen into the other donor > 1.14.14.52  (S)-limonene 7-monooxygenase

[Cross-references]
* GO: 0018675 0018676 0018459 0018457

[References]
* Cheong TK and Oriel PJ. Cloning and expression of the limonene hydroxylase of Bacillus stearothermophilus BR388 and utilization in two-phase limonene conversions. Appl Biochem Biotechnol 84-86:903-15 (2000) doi:10.1385/ABAB:84-86:1-9:903
